Probable tRNA sulfurtransferase (gene THII, UniProt B9E7C5, HMDBP12333); also called Sulfur carrier protein ThiS sulfurtransferase, Thiamine biosynthesis protein ThiI, tRNA 4-thiouridine synthase

Organism: Macrococcoides caseolyticum JCSC5402
EC: 2.8.1.4
Specific function: Catalyzes the ATP-dependent transfer of a sulfur to tRNA to produce 4-thiouridine in position 8 of tRNAs, which functions as a near-UV photosensor. Also catalyzes the transfer of sulfur to the sulfur carrier protein ThiS, forming ThiS-thiocarboxylate. This is a step in the synthesis of thiazole, in the thiamine biosynthesis pathway. The sulfur is donated as persulfide by IscS.
Domains: ThiI (PF02568), THUMP (PF02926)

Associated metabolites:
4-Thiouridine

Pathways:
Biosynthesis of cofactors (map01240); Sulfur relay system (map04122); thiamine diphosphate biosynthesis; Thiamine metabolism (map00730)

Gene Ontology:
Biological process: tRNA thio-modification; thiamine diphosphate biosynthetic process; thiamine biosynthetic process
Cellular component: cytoplasm
Molecular function: sulfurtransferase activity; tRNA adenylyltransferase activity; tRNA binding; ATP binding

References:
PMID 19074389